A logical model

- PARD3: level 1 if csa52 = 1; otherwise 0
   inputs: PVRL1,3/PTPRC_complex (activates)
   Reference hsa04520+56288
- RAP1B_phosphorylated: level 1 if sa911 = 1 or sa1016 = 1; otherwise 0
   inputs: PRKACG (activates), RAPGEF1 (activates)
   Reference hsa04010+5906
- RASGRP3: level 1 if sa328 = 1; otherwise 0
   inputs: SOS1 (activates)
   Reference hsa04662+25780
- RB1_phosphorylated: level 1 if csa31 = 1 and sa1006 = 0; otherwise 0
   inputs: CCNB1/CDC2_complex (csa31) (activates), MDM2_phosphorylated (inhibits)
   Reference hsa04110+5925
- PLCB2: level 1 if sa845 = 1 or sa1020 = 1; otherwise 0
   inputs: GNB1 (activates), GNAI3 (activates)
   Reference hsa04742+5330
- MYL6,9: level 1 if csa96 = 1; otherwise 0
   inputs: ca2+/CALM_complex (activates)
   Reference hsa04270+10398
- PRKACG: level 1 if sa914 = 1; otherwise 0
   inputs: active_cAMP_simple_molecule (activates)
   Reference hsa04010+5568
- ADCY7: level 1 if sa1020 = 0; otherwise 0
   inputs: GNAI3 (inhibits)
   Reference hsa04062+2773
- active_cAMP_simple_molecule: level 1 if sa1014 = 1 and sa1013 = 0; otherwise 0
   inputs: cAMP_simple_molecule (activates), PDE3A_phosphorylated (inhibits)
- PXN: level 1 if sa786 = 1; otherwise 0
   inputs: CRKL_phosphorylated (activates)
   Reference hsa04510+5829
- CTNND1_phosphorylated: level 1 if sa926 = 1 and csa48 = 0; otherwise 0
   inputs: CTNND1 (activates), VEGFC/MET_complex (inhibits)
   Reference hsa04520+1500
- LTBP1: level 1 if sa937 = 0; otherwise 0
   inputs: COMP (inhibits)
   Reference hsa04350+4052
- GAB2_phosphorylated: level 1 if csa38 = 1 or sa306 = 1; otherwise 0
   inputs: FYN/CD3E_complex (activates), GRB2 (activates)
   Reference hsa05220+9846
- Apoptosis_phenotype: level 1 if sa697 = 1 or sa701 = 1 or sa689 = 1 or sa687 = 1 or sa705 = 1 or sa704 = 1 or sa95 = 1 or sa1436 = 1 or sa1684 = 1; otherwise 0
   inputs: BAX_rna (activates), PMAIP1_rna (activates), FASL_rna (activates), BCL2L11_rna (activates), TNFRSF10B_rna (activates), TNFRSF10A_rna (activates), CASP8 (activates), CASP3_phosphorylated (activates), FLIP_rna (activates)
- SERPINE1_rna: level 1 if sa1366 = 1; otherwise 0
   inputs: TP53_phosphorylated (sa1366) (activates)
   Reference hsa04115+7157
- Cell growth/Survival/Proliferation_phenotype: level 1 if sa682 = 1 or sa693 = 1 or sa1691 = 1 or sa717 = 1 or sa1373 = 1 or csa80 = 1 or sa1662 = 1 or sa1285 = 1 or sa1787 = 1 or sa1293 = 1 or sa1345 = 1; otherwise 0
   inputs: RPS6KB1_phosphorylated (activates), YWHAQ_rna (activates), BCL2L1_rna (sa1691) (activates), BCL2_phosphorylated (activates), CREB1_phosphorylated (sa1373) (activates), NFKB/N_complex (activates), TNF (sa1662) (activates), p38MAPK_phosphorylated (activates), BCL2L1_rna (sa1787) (activates), CAV1_rna (activates), ADAMTS9_rna (activates)
   PMID 28321538, PMID 28850027
- PI3,4,5-P_3_simple_molecule: level 1 if sa953 = 1 and sa311 = 1 and sa1534 = 0; otherwise 0
   inputs: PI4,5-P_2_simple_molecule (activates), PIK3R5_phosphorylated (activates), PTEN (inhibits)
   Reference hsa04662+118788 Reference hsa04151+5728
- PERP_rna: level 1 if sa1366 = 1; otherwise 0
   inputs: TP53_phosphorylated (sa1366) (activates)
   Reference hsa04115+7157
- THBS1_rna: level 1 if sa1366 = 1; otherwise 0
   inputs: TP53_phosphorylated (sa1366) (activates)
   Reference hsa04115+7157
- Angiogenesis_phenotype: level 1 if sa951 = 1 or sa959 = 1; otherwise 0
   inputs: SERPINE1_rna (activates), THBS1_rna (activates)
- ARHGAP35_phosphorylated: level 1 if sa824 = 1; otherwise 0
   inputs: CSK (activates)
   Reference hsa04810+2909
- MDM2_phosphorylated: level 1 if (sa695 = 1 or sa313 = 1) and sa1009 = 1; otherwise 0
   inputs: MDM2 (activates), TP53_phosphorylated (sa695) (activates), AKT2_phosphorylated (activates)
   Reference hsa05200+4193
- MDM2_rna: level 1 if sa1366 = 1; otherwise 0
   inputs: TP53_phosphorylated (sa1366) (activates)
   Reference hsa04115+7157
- MDM2: level 1 if sa1008 = 1; otherwise 0
   inputs: MDM2_rna (activates)
- PDE3A_phosphorylated: level 1 if sa313 = 1; otherwise 0
   inputs: AKT2_phosphorylated (activates)
   Reference hsa04910+5139
- RAPGEF1: level 1 if sa786 = 1; otherwise 0
   inputs: CRKL_phosphorylated (activates)
   Reference hsa04510+2889
- GNAI3: level 1 if csa54 = 1 or csa63 = 1; otherwise 0
   inputs: CXCR6/ARRB1_complex (activates), CXCR4/CXCL12_complex (activates)
   Reference hsa04510+2889
- CSF2_rna: level 1 if sa1524 = 1 and sa1506 = 1 and sa1372 = 1; otherwise 0
   inputs: FOS (sa1524) (activates), NFAT5_phosphorylated (sa1506) (activates), JUN_phosphorylated (sa1372) (activates)
- STMN1_phosphorylated: level 1 if sa272 = 1; otherwise 0
   inputs: MAPK1_phosphorylated (activates)
   Reference hsa04010+3925
- actived_H_2_O_2_simple_molecule: level 1 if sa1045 = 1 and csa57 = 1; otherwise 0
   inputs: H_2_O_2_simple_molecule (activates), NCF/CYBB/CYBA_complex (activates)
   Reference hsa04670+4689
- NLK_phosphorylated: level 1 if sa1451 = 1; otherwise 0
   inputs: MAP3K7_phosphorylated (activates)
   Reference hsa04010+6885
- VEGFA_rna: level 1 if sa1523 = 1; otherwise 0
   inputs: STAT1_phosphorylated (sa1523) (activates)
- IFNB1_rna: level 1 if sa1529 = 1 and sa183 = 0; otherwise 0
   inputs: IRF7_phosphorylated (sa1529) (activates), NRF1 (inhibits)
- p38MAPK_rna: level 1 if sa1124 = 0; otherwise 0
   inputs: MIR451A_rna (inhibits)
- cGAS: level 1 if sa1133 = 1; otherwise 0
   inputs: cGAS_rna (activates)
- ZC3H12A: level 1 if sa1188 = 1; otherwise 0
   inputs: ZC3H12A_rna (activates)
- IL6 (sa1143): level 1 if sa151 = 1 and sa1140 = 0; otherwise 0
   inputs: IL6_rna (activates), ZC3H12A (inhibits)
- MIR10a_rna: level 1 if sa1153 = 0; otherwise 0
   inputs: YY1 (sa1153) (inhibits)
   PMID 26821827
- YY1 (sa1153): level 1 if sa1437 = 1; otherwise 0
   inputs: YY1 (sa1437) (activates)
- IRAK4_rna: level 1 if sa1150 = 0; otherwise 0
   inputs: MIR10a_rna (inhibits)
- MAP3K7_rna: level 1 if sa1150 = 0; otherwise 0
   inputs: MIR10a_rna (inhibits)
- BTRC_rna: level 1 if sa1150 = 0; otherwise 0
   inputs: MIR10a_rna (inhibits)
   PMID 26821827
- IL17A_rna: level 1 if sa1279 = 1; otherwise 0
   inputs: STAT3_phosphorylated (sa1279) (activates)
   Reference hsa04659+6774
- IL17F_rna: level 1 if sa1279 = 1; otherwise 0
   inputs: STAT3_phosphorylated (sa1279) (activates)
   Reference hsa04659+6774
- IL7 (sa1172): level 1 if sa1171 = 1; otherwise 0
   inputs: IL7_rna (activates)
- STAT4_rna: level 1 if sa127 = 1; otherwise 0
   inputs: MAPK14_phosphorylated (activates)
   PMID 17502367
- MMP9_rna: level 1 if csa80 = 1; otherwise 0
   inputs: NFKB/N_complex (activates)
   PMID 11376631
- MMP9 (sa1200): level 1 if sa1198 = 1; otherwise 0
   inputs: MMP9_rna (activates)
- MMP9 (sa1201): level 1 if sa1200 = 1; otherwise 0
   inputs: MMP9 (sa1200) (activates)
- MAPK3_phosphorylated: level 1 if sa1131 = 1 or sa299 = 1 or sa270 = 1; otherwise 0
   inputs: cGAS (activates), TRAF2 (activates), MAP2K1_phosphorylated (activates)
   PMID 26819496
- MAP2K7_phosphorylated: level 1 if sa1451 = 1 or csa5 = 1; otherwise 0
   inputs: MAP3K7_phosphorylated (activates), TAB1/TAB2/TAK1_complex (activates)
- MMP3 (sa1227): level 1 if sa202 = 1; otherwise 0
   inputs: MMP3_rna (activates)
- MMP3 (sa1228): level 1 if sa1227 = 1; otherwise 0
   inputs: MMP3 (sa1227) (activates)
- MMP1 (sa1229): level 1 if sa204 = 1; otherwise 0
   inputs: MMP1_rna (activates)
- MMP1 (sa1230): level 1 if sa1229 = 1; otherwise 0
   inputs: MMP1 (sa1229) (activates)
- JAK2_phosphorylated: level 1 if (csa66 = 1 or csa67 = 1) and sa305 = 0; otherwise 0
   inputs: IL6/IL6ST_complex (activates), IL6/IL6R_complex (activates), PTPN11_phosphorylated (inhibits)
   PMID 11673558
- TNFSF11_rna: level 1 if sa1279 = 1 and csa80 = 1; otherwise 0
   inputs: STAT3_phosphorylated (sa1279) (activates), NFKB/N_complex (activates)
- Osteoclastogenesis_phenotype: level 1 if sa1274 = 1 or sa1098 = 1 or sa1664 = 1 or sa1663 = 1 or sa1662 = 1 or sa1665 = 1 or sa1757 = 1 or sa1372 = 1 or sa1524 = 1; otherwise 0
   inputs: TNFSF11_rna (activates), VEGFA_rna (activates), IL17A (sa1664) (activates), IL7 (sa1663) (activates), TNF (sa1662) (activates), IL1B (sa1665) (activates), NFATC1 (sa1757) (activates), JUN_phosphorylated (sa1372) (activates), FOS (sa1524) (activates)
   PMID 25894998
- Bone Erosion_phenotype: level 1 if sa1275 = 1; otherwise 0
   inputs: Osteoclastogenesis_phenotype (activates)
- STAT3_phosphorylated (sa1278): level 1 if (sa1707 = 1 or sa1734 = 1 or sa313 = 1) and sa1140 = 0; otherwise 0
   inputs: ZC3H12A (inhibits), JAK1 (activates), TYK2_phosphorylated (activates), AKT2_phosphorylated (activates)
   PMID 11673558, PMID 22132693
- STAT3_phosphorylated (sa1279): level 1 if sa1278 = 1; otherwise 0
   inputs: STAT3_phosphorylated (sa1278) (activates)
- p38MAPK_phosphorylated: level 1 if (sa371 = 1 or sa116 = 1 or sa126 = 1) and sa1801 = 0; otherwise 0
   inputs: MAP2K3_phosphorylated (activates), MAP2K4_phosphorylated (activates), MAP2K6_phosphorylated (activates), RAB5A (inhibits)
   PMID 24574214
- CAV1_rna: level 1 if sa1291 = 0; otherwise 0
   inputs: MIR192_rna (inhibits)
- RAB5A_rna: level 1 if sa1124 = 0; otherwise 0
   inputs: MIR451A_rna (inhibits)
   PMID 24574214
- CPNE3_rna: level 1 if sa1124 = 0; otherwise 0
   inputs: MIR451A_rna (inhibits)
   PMID 24574214
- BAD_phosphorylated: level 1 if sa117 = 1 and sa313 = 0; otherwise 0
   inputs: AKT2_phosphorylated (inhibits), MAPK8_phosphorylated (activates)
   Reference hsa04210+572
- IL12A_rna: level 1 if sa1372 = 1; otherwise 0
   inputs: JUN_phosphorylated (sa1372) (activates)
- IL18: level 1 if sa1087 = 1; otherwise 0
   inputs: IL18_rna (activates)
   PMID 19225717
- SRC_phosphorylated: level 1 if csa69 = 1; otherwise 0
   inputs: IL18R/IL18_complex (activates)
- CD40_rna: level 1 if sa1528 = 1; otherwise 0
   inputs: IRF3_phosphorylated (sa1528) (activates)
- CD80_rna: level 1 if sa1528 = 1; otherwise 0
   inputs: IRF3_phosphorylated (sa1528) (activates)
- CD86_rna: level 1 if sa1528 = 1; otherwise 0
   inputs: IRF3_phosphorylated (sa1528) (activates)
- IFNA1_rna: level 1 if sa1529 = 1; otherwise 0
   inputs: IRF7_phosphorylated (sa1529) (activates)
- CXCL10_rna: level 1 if sa1528 = 1 and sa1780 = 1; otherwise 0
   inputs: IRF3_phosphorylated (sa1528) (activates), HOMODIMER STAT1 (sa1780) (activates)
- CXCL9_rna: level 1 if sa1528 = 1 and sa1780 = 1; otherwise 0
   inputs: IRF3_phosphorylated (sa1528) (activates), HOMODIMER STAT1 (sa1780) (activates)
- CXCL11_rna: level 1 if sa1528 = 1 and sa1780 = 1; otherwise 0
   inputs: IRF3_phosphorylated (sa1528) (activates), HOMODIMER STAT1 (sa1780) (activates)
- ADAMTS9_rna: level 1 if csa80 = 1 and sa1318 = 0; otherwise 0
   inputs: NFKB/N_complex (activates), MIR338-5P_rna (inhibits)
   PMID 28850027
- TRAF3IP2_empty: level 1 if sa174 = 1; otherwise 0
   inputs: TNFAIP3_rna (activates)
- TRAF3IP2_phosphorylated: level 1 if sa1351 = 1 and csa71 = 1; otherwise 0
   inputs: TRAF3IP2_empty (activates), IL17/IL17R_complex (activates)
   PMID 17035243
   Reference hsa04657+5970
- TRAF6_phosphorylated: level 1 if (sa1352 = 1 or csa81 = 1 or csa100 = 1) and sa72 = 1; otherwise 0
   inputs: TRAF6 (activates), TRAF3IP2_phosphorylated (activates), IRAK1/IRAK4_complex (activates), RANK/RANKL_complex (activates)
   Reference hsa04010+3654 Reference hsa04620+7189
- DVL1_phosphorylated: level 1 if csa72 = 1 or csa73 = 1; otherwise 0
   inputs: WNT/FRIZZLED_complex (activates), FRIZZLED/LRP1,5,6/WNT_complex (activates)
- RUNX1 (sa1365): level 1 if sa272 = 1 or csa31 = 1; otherwise 0
   inputs: MAPK1_phosphorylated (activates), CCNB1/CDC2_complex (csa31) (activates)
   PMID 21059642
- TP53_phosphorylated (sa1366): level 1 if sa695 = 1; otherwise 0
   inputs: TP53_phosphorylated (sa695) (activates)
- TP73_phosphorylated (sa1370): level 1 if sa699 = 1; otherwise 0
   inputs: TP73_phosphorylated (sa699) (activates)
- JUN_phosphorylated (sa1372): level 1 if sa3 = 1; otherwise 0
   inputs: JUN_phosphorylated (sa3) (activates)
- CREB1_phosphorylated (sa1373): level 1 if sa376 = 1; otherwise 0
   inputs: CREB1_phosphorylated (sa376) (activates)
- DKK1_rna: level 1 if sa1419 = 1 and sa1417 = 1; otherwise 0
   inputs: TCF/LEF (sa1419) (activates), CTNNB1 (sa1417) (activates)
- AKT2_rna: level 1 if sa1388 = 0; otherwise 0
   inputs: MIR650_rna (inhibits)
- ca2+_ion: level 1 if sa1364 = 1 or sa1361 = 1 or sa1798 = 1; otherwise 0
   inputs: DVL1_phosphorylated (activates), TRAF6_phosphorylated (activates), PLCG1 (activates)
- PRRT2: level 1 if sa1397 = 1; otherwise 0
   inputs: ca2+_ion (activates)
- CAMK2A: level 1 if sa1397 = 1; otherwise 0
   inputs: ca2+_ion (activates)
- CTNNB1 (sa1415): level 1 if csa75 = 1 and sa1364 = 1; otherwise 0
   inputs: CTNNB/CK1A/AXIN/GSK3B/APC_complex (activates), DVL1_phosphorylated (activates)
- GSK3B: level 1 if csa75 = 1 and sa1364 = 1; otherwise 0
   inputs: CTNNB/CK1A/AXIN/GSK3B/APC_complex (activates), DVL1_phosphorylated (activates)
- CTNNB1 (sa1417): level 1 if sa1415 = 1; otherwise 0
   inputs: CTNNB1 (sa1415) (activates)
- TCF/LEF (sa1418): level 1 if sa1081 = 0; otherwise 0
   inputs: NLK_phosphorylated (inhibits)
   Reference hsa04310+4468
- TCF/LEF (sa1419): level 1 if sa1418 = 1; otherwise 0
   inputs: TCF/LEF (sa1418) (activates)
- DKK1: level 1 if sa1384 = 1; otherwise 0
   inputs: DKK1_rna (activates)
- FN1 (sa1423): level 1 if sa1419 = 1 and sa1417 = 1; otherwise 0
   inputs: TCF/LEF (sa1419) (activates), CTNNB1 (sa1417) (activates)
- Cell Chemotaxis/Recruitment/Infiltration_phenotype: level 1 if sa1423 = 1 or sa421 = 1 or sa1656 = 1 or sa1655 = 1 or sa1657 = 1 or sa1660 = 1 or sa1754 = 1 or sa1755 = 1 or sa1756 = 1 or sa1740 = 1 or sa1743 = 1 or sa1744 = 1 or sa1662 = 1; otherwise 0
   inputs: FN1 (sa1423) (activates), RHOA (activates), CCL5 (activates), CCL2 (activates), ICAM1 (sa1657) (activates), CXCL8 (activates), CXCL1 (activates), CXCL2 (activates), CXCL3 (activates), CXCL9 (activates), CXCL10 (activates), CXCL11 (activates), TNF (sa1662) (activates)
- CASP3_phosphorylated: level 1 if sa95 = 1 or sa1447 = 1; otherwise 0
   inputs: CASP8 (activates), CASP9 (activates)
   Reference hsa04370+842
- YY1 (sa1437): level 1 if sa1219 = 1; otherwise 0
   inputs: YY1_rna (activates)
   PMID 27829535
- BID: level 1 if sa95 = 1; otherwise 0
   inputs: CASP8 (activates)
- BAX: level 1 if sa1443 = 1; otherwise 0
   inputs: BID (activates)
- CASP9: level 1 if sa1445 = 1; otherwise 0
   inputs: BAX (activates)
- MAP3K7_phosphorylated: level 1 if csa85 = 1 or sa1402 = 1; otherwise 0
   inputs: TAB1/TAB2/TRAF6_complex (activates), CAMK2A (activates)
   Reference hsa04010+6885 The network was generated through the use of IPA (QIAGEN Inc., https://www.qiagenbioinformatics.com/products/ingenuity-pathway-analysis). Reference hsa04010+6885
- NFKBIA_phosphorylated: level 1 if csa77 = 1 and csa16 = 1 and sa1716 = 0; otherwise 0
   inputs: IKBA/NFKB1/RELA_complex (activates), IKK_complex (activates), COMMD1 (inhibits)
   Reference hsa04602+4792 Reference hsa04064+4790
- MAP4K1: level 1 if csa51 = 1; otherwise 0
   inputs: TGFB1/TGFBR1_complex (activates)
   The network was generated through the use of IPA (QIAGEN Inc., https://www.qiagenbioinformatics.com/products/ingenuity-pathway-analysis).
- IRAK4 (sa1484): level 1 if sa54 = 1; otherwise 0
   inputs: MYD88 (activates)
   Reference hsa04010+3654
- IRAK1 (sa1486): level 1 if sa1485 = 1 and sa54 = 1; otherwise 0
   inputs: IRAK1 (sa1485) (activates), MYD88 (activates)
   Reference hsa04010+3654
- TICAM2: level 1 if csa44 = 1; otherwise 0
   inputs: LY96/TLR2,4_complex (activates)
   Reference hsa04620+353376
- NFAT5_phosphorylated (sa1506): level 1 if sa882 = 1; otherwise 0
   inputs: NFAT5_phosphorylated (sa882) (activates)
- STAT1_phosphorylated (sa1523): level 1 if sa759 = 1; otherwise 0
   inputs: STAT1_phosphorylated (sa759) (activates)
- FOS (sa1524): level 1 if sa274 = 1; otherwise 0
   inputs: FOS (sa274) (activates)
- IRF3_phosphorylated (sa1528): level 1 if sa84 = 1; otherwise 0
   inputs: IRF3_phosphorylated (sa84) (activates)
- IRF7_phosphorylated (sa1529): level 1 if sa82 = 1; otherwise 0
   inputs: IRF7_phosphorylated (sa82) (activates)
- MEF2C_phosphorylated: level 1 if sa127 = 1; otherwise 0
   inputs: MAPK14_phosphorylated (activates)
   KEGG http://www.genome.jp/kegg-bin/show_pathway?hsa04010+1432
- MAX_phosphorylated: level 1 if sa127 = 1; otherwise 0
   inputs: MAPK14_phosphorylated (activates)
   KEGG http://www.genome.jp/kegg-bin/show_pathway?hsa04010+1432
- CCND1_rna: level 1 if sa1372 = 1; otherwise 0
   inputs: JUN_phosphorylated (sa1372) (activates)
- BRAF_phosphorylated: level 1 if sa1400 = 1 or sa331 = 1; otherwise 0
   inputs: PRRT2 (activates), NRAS (activates)
   Reference hsa04010+673
- MMP13_rna: level 1 if csa80 = 1; otherwise 0
   inputs: NFKB/N_complex (activates)
   IPA
- MMP13: level 1 if sa1633 = 1; otherwise 0
   inputs: MMP13_rna (activates)
- Matrix Degradation_phenotype: level 1 if sa1635 = 1 or sa1230 = 1 or sa1228 = 1 or sa1642 = 1 or sa1201 = 1; otherwise 0
   inputs: MMP13 (activates), MMP1 (sa1230) (activates), MMP3 (sa1228) (activates), ADAMTS4 (activates), MMP9 (sa1201) (activates)
- ADAMTS4_rna: level 1 if csa80 = 1; otherwise 0
   inputs: NFKB/N_complex (activates)
   IPA
- ADAMTS4: level 1 if sa1640 = 1; otherwise 0
   inputs: ADAMTS4_rna (activates)
- CCL2_rna: level 1 if csa80 = 1; otherwise 0
   inputs: NFKB/N_complex (activates)
   IPA
- CCL5_rna: level 1 if csa80 = 1 and sa1672 = 1; otherwise 0
   inputs: NFKB/N_complex (activates), IRF5 (sa1672) (activates)
   Reference hsa04620+3663
- CCL2: level 1 if sa1647 = 1; otherwise 0
   inputs: CCL2_rna (activates)
- CCL5: level 1 if sa1651 = 1; otherwise 0
   inputs: CCL5_rna (activates)
- ICAM1 (sa1657): level 1 if sa147 = 1; otherwise 0
   inputs: ICAM1_rna (activates)
- IL6 (sa1659): level 1 if sa151 = 1; otherwise 0
   inputs: IL6_rna (activates)
- CXCL8: level 1 if sa160 = 1; otherwise 0
   inputs: CXCL8_rna (activates)
- TNF (sa1662): level 1 if sa166 = 1; otherwise 0
   inputs: TNF_rna (activates)
- IL7 (sa1663): level 1 if sa1171 = 1; otherwise 0
   inputs: IL7_rna (activates)
- IL17A (sa1664): level 1 if sa1174 = 1; otherwise 0
   inputs: IL17A_rna (activates)
- IL1B (sa1665): level 1 if sa144 = 1; otherwise 0
   inputs: IL1B_rna (activates)
- CALCINEURIN: level 1 if csa96 = 1 or sa1402 = 1; otherwise 0
   inputs: ca2+/CALM_complex (activates), CAMK2A (activates)
- FOXO3: level 1 if sa844 = 1; otherwise 0
   inputs: FOXO3_phosphorylated (activates)
- IRF5 (sa1672): level 1 if sa862 = 1; otherwise 0
   inputs: IRF5 (sa862) (activates)
- TRADD_phosphorylated: level 1 if csa50 = 1; otherwise 0
   inputs: TNF/TNFRSF1A,B_complex (activates)
   Reference hsa04668+8717
- FLIP_rna: level 1 if csa80 = 1; otherwise 0
   inputs: NFKB/N_complex (activates)
- BCL2L1_rna (sa1691): level 1 if csa80 = 1; otherwise 0
   inputs: NFKB/N_complex (activates)
   Reference hsa04064+598
- NFATC1_rna: level 1 if sa1372 = 1 and sa1524 = 1 and sa1728 = 1 and sa1705 = 0; otherwise 0
   inputs: JUN_phosphorylated (sa1372) (activates), FOS (sa1524) (activates), IRF8 (sa1705) (inhibits), NFATC1 (sa1728) (activates)
- IRF8 (sa1705): level 1 if sa1704 = 1; otherwise 0
   inputs: IRF8 (sa1704) (activates)
- JAK1: level 1 if (csa66 = 1 or csa102 = 1 or csa67 = 1) and sa1712 = 0 and sa1108 = 0; otherwise 0
   inputs: IL6/IL6ST_complex (activates), SOCS3 (inhibits), PTPN6 (inhibits), IFNA1/IFNB1/IFNAR1/IFNAR2_complex (activates), IL6/IL6R_complex (activates)
   PMID 11673558
- SOCS3_rna: level 1 if sa1279 = 1; otherwise 0
   inputs: STAT3_phosphorylated (sa1279) (activates)
- SOCS3: level 1 if sa1710 = 1; otherwise 0
   inputs: SOCS3_rna (activates)
- CTSK_rna: level 1 if sa1372 = 1 and sa1524 = 1 and csa80 = 1; otherwise 0
   inputs: JUN_phosphorylated (sa1372) (activates), FOS (sa1524) (activates), NFKB/N_complex (activates)
- CALCR_rna: level 1 if sa1372 = 1 and sa1524 = 1 and csa80 = 1; otherwise 0
   inputs: JUN_phosphorylated (sa1372) (activates), FOS (sa1524) (activates), NFKB/N_complex (activates)
- ITGB3_rna: level 1 if sa1372 = 1 and sa1524 = 1 and csa80 = 1; otherwise 0
   inputs: JUN_phosphorylated (sa1372) (activates), FOS (sa1524) (activates), NFKB/N_complex (activates)
- NFATC1 (sa1727): level 1 if (csa79 = 1 or sa1670 = 1) and sa1704 = 0; otherwise 0
   inputs: NFKB_complex (activates), CALCINEURIN (activates), IRF8 (sa1704) (inhibits)
- NFATC1 (sa1728): level 1 if sa1727 = 1; otherwise 0
   inputs: NFATC1 (sa1727) (activates)
- IFNA1/IFNB1: level 1 if sa1099 = 1; otherwise 0
   inputs: IFNB1_rna (activates)
- TYK2_phosphorylated: level 1 if csa102 = 1; otherwise 0
   inputs: IFNA1/IFNB1/IFNAR1/IFNAR2_complex (activates)
- HOMODIMER STAT3 (sa1735): level 1 if sa1278 = 1 and sa1736 = 0; otherwise 0
   inputs: STAT3_phosphorylated (sa1278) (activates), SIN3A (inhibits)
- HOMODIMER STAT3 (sa1737): level 1 if sa1735 = 1; otherwise 0
   inputs: HOMODIMER STAT3 (sa1735) (activates)
- Inflammation_phenotype: level 1 if csa80 = 1 or sa1662 = 1 or sa1665 = 1 or sa1664 = 1 or sa1660 = 1 or sa1339 = 1 or sa1099 = 1 or sa1659 = 1 or sa1740 = 1 or sa1743 = 1 or sa1744 = 1 or sa1777 = 1 or sa1778 = 1 or sa1784 = 1; otherwise 0
   inputs: NFKB/N_complex (activates), TNF (sa1662) (activates), IL1B (sa1665) (activates), IL17A (sa1664) (activates), CXCL8 (activates), IFNA1_rna (activates), IFNB1_rna (activates), IL6 (sa1659) (activates), CXCL9 (activates), CXCL10 (activates), CXCL11 (activates), IRF5 (sa1777) (activates), IRF7 (activates), IRF1 (activates)
- CXCL9: level 1 if sa1341 = 1; otherwise 0
   inputs: CXCL9_rna (activates)
- CXCL10: level 1 if sa1340 = 1; otherwise 0
   inputs: CXCL10_rna (activates)
- CXCL1_rna: level 1 if csa80 = 1; otherwise 0
   inputs: NFKB/N_complex (activates)
   Reference hsa04621+2919
- CXCL2_rna: level 1 if csa80 = 1; otherwise 0
   inputs: NFKB/N_complex (activates)
   Reference hsa04621+2919
- CXCL3_rna: level 1 if csa80 = 1; otherwise 0
   inputs: NFKB/N_complex (activates)
   Reference hsa04621+2919
- CXCL1: level 1 if sa1751 = 1; otherwise 0
   inputs: CXCL1_rna (activates)
- CXCL2: level 1 if sa1752 = 1; otherwise 0
   inputs: CXCL2_rna (activates)
- CXCL3: level 1 if sa1753 = 1; otherwise 0
   inputs: CXCL3_rna (activates)
- NFATC1 (sa1757): level 1 if sa1700 = 1; otherwise 0
   inputs: NFATC1_rna (activates)
- IRF5_rna: level 1 if csa106 = 1; otherwise 0
   inputs: ISGF3_complex (csa106) (activates)
- IRF7_rna: level 1 if csa106 = 1; otherwise 0
   inputs: ISGF3_complex (csa106) (activates)
- IRF5 (sa1777): level 1 if sa1772 = 1; otherwise 0
   inputs: IRF5_rna (activates)
- IRF7: level 1 if sa1775 = 1; otherwise 0
   inputs: IRF7_rna (activates)
- HOMODIMER STAT1 (sa1779): level 1 if sa759 = 1; otherwise 0
   inputs: STAT1_phosphorylated (sa759) (activates)
- HOMODIMER STAT1 (sa1780): level 1 if sa1779 = 1; otherwise 0
   inputs: HOMODIMER STAT1 (sa1779) (activates)
- IRF1_rna: level 1 if sa1780 = 1; otherwise 0
   inputs: HOMODIMER STAT1 (sa1780) (activates)
- IRF1: level 1 if sa1782 = 1; otherwise 0
   inputs: IRF1_rna (activates)
- BCL2L1_rna (sa1787): level 1 if csa80 = 1; otherwise 0
   inputs: NFKB/N_complex (activates)
- SYK: level 1 if sa1794 = 1; otherwise 0
   inputs: ITAM (activates)
- PLCG1: level 1 if sa1796 = 1; otherwise 0
   inputs: SYK (activates)
- SMAD7: level 1 if csa51 = 1; otherwise 0
   inputs: TGFB1/TGFBR1_complex (activates)
- JUP_rna: level 1 if sa136 = 1; otherwise 0
   inputs: RUNX1 (sa136) (activates)
- RAB5A: level 1 if sa1296 = 1; otherwise 0
   inputs: RAB5A_rna (activates)
   PMID 24574214

This is sample (SBML model, repository cellcollective/ccapi). (part 3 of 3)